Pathway figure: PKCA and PKCD: Friends and Rivals
Paper: PKCα and PKCδ: Friends and Rivals. Jennifer D. Black, et al. J Biol Chem. 2022 Aug;298(8):102194. PMC9352922, F4
Possible Homo sapiens genes, matched automatically to the figure's text: PRRT2, PRKCA, PRKCB, PRKCD, PRKCE, PRKCG, PRKCH, PRKCI, PRKCQ, PRKCZ, PRKD3, BCL2, DIABLO, BAK1, BAX, CASP1, CASP2, CASP4, CASP5, CASP6, CASP8, CASP9, CASP10, CASP12, CASP14, CASP3, CASP7, PHGDH, ABL1, PRKDC, ATM, SRC, EPHB2, MAPK1, MAPK3, RPS6KA5

Caption: Regulation of cell survival and apoptosis by PKCα and PKCδ.A, PKCα predominantly promotes cell survival through activation of Bcl-2 family proteins. While PKCδ is primarily a proapoptotic kinase, it can drive cell survival by sequestering Smac, thus allowing IAPs to inhibit caspase activation. B, PKCδ drives cell death by downregulating antiapoptotic Bcl-2 family proteins or by upregulating the proapoptotic BH3 family proteins, which allows the formation of Bax/Bak channels, release of cytochrome c, and activation of caspase. Upon DNA-damaging signals (yellowlightning bolt), PKCδ undergoes noncanonical activation involving sequential phosphorylation of Y155 and Y64 by c-Abl and c-Src, respectively. These phosphorylation events result in a conformational change that releases the C-terminal tail from the C2 and kinase domains, revealing a cryptic NLS to allow importin binding and nuclear transport. In the nucleus, active caspase-3 cleaves PKCδ to generate active C-terminal catalytic domain (PKCδ CF). Potential mechanisms of PKCδ-dependent cell death include suppression of the DNA damage response, alterations in chromatin structure, and inhibition of DNA repair. The ERK–MSK1 pathway is important for regulation of the proapoptotic response of PKCδ. Prosurvival proteins are in green, and proapoptotic proteins are in orange. CF, catalytic fragment; ERK, extracellular signal–regulated kinase; IAP, inhibitor-of-apoptosis protein; MSK1, mitogen- and stress-activated protein kinase 1; NLS, nuclear localization signal.
